# Dependoparvovirus capsid protein VP1/VP2/VP3
KEGG ortholog K19252
Symbol: VP1

[Functional classification]
  KEGG Orthology (KO) > Brite Hierarchies > Protein families: signaling and cellular processes > Glycosaminoglycan binding proteins
  KEGG Orthology (KO) > Brite Hierarchies > Viral protein families > Viral proteins
  Glycosaminoglycan binding proteins > Heparan sulfate / Heparin > Microbial pathogens
  Viral proteins > ssDNA viruses > Adeno-associated virus

[References]
  Srivastava A et al. Nucleotide sequence and organization of the adeno-associated virus 2 genome. J Virol 45:555-64 (1983) PMID:6300419
  Girod A et al. The VP1 capsid protein of adeno-associated virus type 2 is carrying a phospholipase A2 domain required for virus infectivity. J Gen Virol 83:973-8 (2002) doi:10.1099/0022-1317-83-5-973
